dTDP-4-oxo-2,6-dideoxy-L-mannose (cpd08724) in ModelSEED biochemistry

formula C16H22N2O14P2, charge -2, mass 528.0; SMILES Cc1cn([C@H]2C[C@H](O)[C@@H](COP(=O)([O-])OP(=O)([O-])O[C@@H]3C[C@H](O)C(=O)[C@H](C)O3)O2)c(=O)[nH]c1=O; InChIKey AONILRCSLAIOQE-DVWMECQTSA-L

KEGG C11927

Formed in:
- dTDP-4-oxo-2,6-dideoxy-D-allose <=> dTDP-4-oxo-2,6-dideoxy-L-mannose (rxn04295)
- dTDP-4-oxo-2,6-dideoxy-D-glucose <=> dTDP-4-oxo-2,6-dideoxy-L-mannose (rxn14112, EC 5.1.3.-)
- dTDP-4-oxo-2,6-dideoxy-alpha-D-glucose <=> dTDP-4-oxo-2,6-dideoxy-L-mannose (rxn39915)
Consumed in:
- NADPH + H+ + dTDP-4-oxo-2,6-dideoxy-L-mannose <=> NADP + dTDP-L-olivose (rxn04296)
- S-Adenosyl-L-methionine + dTDP-4-oxo-2,6-dideoxy-L-mannose <=> S-Adenosyl-homocysteine + H+ + dTDP-3-methyl-4-oxo-2,6-dideoxy-L-glucose (rxn04297, EC 2.1.1.-)
- dTDP-4-oxo-2,6-dideoxy-L-mannose => dTDP-4-oxo-L-rhamnose (rxn04306)
- dTDP-4-oxo-2,6-dideoxy-L-mannose <=> dTDP 1-ester with 2,6-dideoxy-L-erythro-hexopyranos-3-ulose (rxn14295, EC 5.3.1.-)
- dTDP-4-oxo-2,6-dideoxy-L-mannose => 2 H+ + dTDP 1-ester with (6S)-5,6-dihydro-4-hydroxy-6-methyl-5-oxo-2H-pyran (rxn15758)